Klf11 (MGI:MGI:2653368)
Organism: Mus musculus
Type: Gene Ontology causal activity model

Annotated activities:
- Klf11 has DNA binding [PMID 15820306]
- Klf11 acts causally upstream of or within not hemopoiesis [PMID 15607700]